L-arginine degradation via AST pathway in Shigella boydii serotype 18 (strain CDC 3083-94 / BS512)

Class: Amino-acid degradation

Sub-pathway: L-glutamate and succinate from L-arginine
Step 1 of 5: Arginine N-succinyltransferase, gene astA (SbBS512_E1994), UniProt B2U3C9, EC 2.3.1.109
  succinyl-CoA + L-arginine = N(2)-succinyl-L-arginine + CoA + H(+) [RHEA:15185]
  Function: Catalyzes the transfer of succinyl-CoA to arginine to produce N(2)-succinylarginine.
  Evidence for the pathway: by sequence model
Step 3 of 5: Succinylornithine transaminase, gene astC (SbBS512_E1995), UniProt B2U3D0, EC 2.6.1.81
  N(2)-succinyl-L-ornithine + 2-oxoglutarate = N-succinyl-L-glutamate 5-semialdehyde + L-glutamate [RHEA:16953]
  Cofactors: pyridoxal 5'-phosphate
  Evidence for the pathway: by sequence model
Step 4 of 5: N-succinylglutamate 5-semialdehyde dehydrogenase, gene astD (SbBS512_E1993), UniProt B2U3C8, EC 1.2.1.71
  N-succinyl-L-glutamate 5-semialdehyde + NAD(+) + H2O = N-succinyl-L-glutamate + NADH + 2 H(+) [RHEA:10812]
  Function: Catalyzes the NAD-dependent reduction of succinylglutamate semialdehyde into succinylglutamate.
  Evidence for the pathway: by sequence model
Step 5 of 5: Succinylglutamate desuccinylase, gene astE (SbBS512_E1990), UniProt B2U3C5, EC 3.5.1.96
  N-succinyl-L-glutamate + H2O = L-glutamate + succinate [RHEA:15169]
  Cofactors: Zn(2+)
  Evidence for the pathway: by sequence model
